Pathway: lignin degradation
Organism: Phanerodontia chrysosporium (White-rot fungus) (Sporotrichum pruinosum)

Class: Secondary metabolite metabolism

Member: Ligninase LG2, gene GLG2, UniProt P49012, EC 1.11.1.14
  1-(3,4-dimethoxyphenyl)-2-(2-methoxyphenoxy)propane-1,3-diol + H2O2 = 3,4-dimethoxybenzaldehyde + guaiacol + glycolaldehyde + H2O [RHEA:48004]
  2 (3,4-dimethoxyphenyl)methanol + H2O2 = 2 (3,4-dimethoxyphenyl)methanol radical + 2 H2O [RHEA:30271]
  Cofactors: Ca(2+), heme b
  Function: Depolymerization of lignin. Catalyzes the C(alpha)-C(beta) cleavage of the propyl side chains of lignin.
Member: Ligninase LG3, gene GLG3, UniProt P21764, EC 1.11.1.14
  1-(3,4-dimethoxyphenyl)-2-(2-methoxyphenoxy)propane-1,3-diol + H2O2 = 3,4-dimethoxybenzaldehyde + guaiacol + glycolaldehyde + H2O [RHEA:48004]
  2 (3,4-dimethoxyphenyl)methanol + H2O2 = 2 (3,4-dimethoxyphenyl)methanol radical + 2 H2O [RHEA:30271]
  Cofactors: heme b, Ca(2+)
Member: Ligninase H2, gene GLG4, UniProt P11542, EC 1.11.1.14
  1-(3,4-dimethoxyphenyl)-2-(2-methoxyphenoxy)propane-1,3-diol + H2O2 = 3,4-dimethoxybenzaldehyde + guaiacol + glycolaldehyde + H2O [RHEA:48004] PMID:3240864
  2 (3,4-dimethoxyphenyl)methanol + H2O2 = 2 (3,4-dimethoxyphenyl)methanol radical + 2 H2O [RHEA:30271] PMID:3240864
  Cofactors: heme b, Ca(2+)
Member: Ligninase LG5, gene GLG5, UniProt P11543, EC 1.11.1.14
  1-(3,4-dimethoxyphenyl)-2-(2-methoxyphenoxy)propane-1,3-diol + H2O2 = 3,4-dimethoxybenzaldehyde + guaiacol + glycolaldehyde + H2O [RHEA:48004]
  2 (3,4-dimethoxyphenyl)methanol + H2O2 = 2 (3,4-dimethoxyphenyl)methanol radical + 2 H2O [RHEA:30271]
  Cofactors: Ca(2+), heme b
Member: Ligninase LG6, gene GLG6, UniProt P50622, EC 1.11.1.14
  1-(3,4-dimethoxyphenyl)-2-(2-methoxyphenoxy)propane-1,3-diol + H2O2 = 3,4-dimethoxybenzaldehyde + guaiacol + glycolaldehyde + H2O [RHEA:48004]
  2 (3,4-dimethoxyphenyl)methanol + H2O2 = 2 (3,4-dimethoxyphenyl)methanol radical + 2 H2O [RHEA:30271]
  Cofactors: heme b, Ca(2+)
Member: Ligninase A, gene LIPA, UniProt P31837, EC 1.11.1.14
  1-(3,4-dimethoxyphenyl)-2-(2-methoxyphenoxy)propane-1,3-diol + H2O2 = 3,4-dimethoxybenzaldehyde + guaiacol + glycolaldehyde + H2O [RHEA:48004] PMID:3240864
  2 (3,4-dimethoxyphenyl)methanol + H2O2 = 2 (3,4-dimethoxyphenyl)methanol radical + 2 H2O [RHEA:30271] PMID:3240864
  Cofactors: heme b, Ca(2+)
Member: Ligninase B, gene LIPB, UniProt P31838, EC 1.11.1.14
  1-(3,4-dimethoxyphenyl)-2-(2-methoxyphenoxy)propane-1,3-diol + H2O2 = 3,4-dimethoxybenzaldehyde + guaiacol + glycolaldehyde + H2O [RHEA:48004] PMID:3240864
  2 (3,4-dimethoxyphenyl)methanol + H2O2 = 2 (3,4-dimethoxyphenyl)methanol radical + 2 H2O [RHEA:30271] PMID:3240864
  Cofactors: heme b, Ca(2+)
Member: Ligninase H8, gene LPOA, UniProt P06181, EC 1.11.1.14
  1-(3,4-dimethoxyphenyl)-2-(2-methoxyphenoxy)propane-1,3-diol + H2O2 = 3,4-dimethoxybenzaldehyde + guaiacol + glycolaldehyde + H2O [RHEA:48004] PMID:16593451, PMID:2303054
  2 (3,4-dimethoxyphenyl)methanol + H2O2 = 2 (3,4-dimethoxyphenyl)methanol radical + 2 H2O [RHEA:30271] PMID:16593451, PMID:2303054
  Cofactors: Ca(2+), heme b
  Function: Depolymerization of lignin. Catalyzes the C(alpha)-C(beta) cleavage of the propyl side chains of lignin.
